DCAF11 (DDB1 and CUL4 associated factor 11)
Signalling relations curated in SPIKE. Organism: Homo sapiens.

- Interacts with: DDB1 [PMID 19109893]